A compound

[Properties]
  Formula: C17H22O6
  Exact mass: 322.1416
  Mol weight: 322.35

[Classification]
  Phytochemical compounds > Terpenoids > Sesquiterpenoids (C15) > Germacrenes

Name of this compound: epi-Tulipinolide diepoxide
KEGG compound C09568

[Cross-references]
  CAS: 39815-40-2
  PubChem: 11759
  KNApSAcK: C00003380
  NIKKAJI: J34.298J
